LldR regulon
Shewanella sp ANA-3, RegPrecise 3

Biological process: Lactate utilization
Effector: L-lactate
Regulator family: LysR
Regulator locus tag: Shewana3_1106
Regulog: LldR - Shewanellaceae
Regulator type: Transcription factor
Regulation mode: activator (repressor)
Size: 3 genes in 1 operons
Method: comparative genomics reconstruction; positions are relative to the first gene's start codon

Regulated operons:
- lldE-lldF-lldG. Site: TAAATTAGCGCTACTTATTTA at -91 (score 6.3). Genes: lldE (Shewana3_2906): Predicted L-lactate dehydrogenase, Fe-S oxidoreductase subunit YkgE; lldF (Shewana3_2907): Predicted L-lactate dehydrogenase, Iron-sulfur cluster-binding subunit YkgF; lldG (Shewana3_2908): Predicted L-lactate dehydrogenase, hypothetical protein subunit SO1518.
